MIBiG BGC0000493: leucocyclicin Q

Organism: Leuconostoc mesenteroides (NCBI taxon 1245)
Biosynthetic class: ribosomal, unmodified
Locus: AB649282.1
Annotation: completeness unknown, quality questionable.

Compounds
leucocyclicin Q: bioactivity: antibacterial at 0.038 micromolar

Genes, in cluster order
lcyQ (BAL14584.1; 63 aa, + strand): leucocyclicin Q. predicted role: biosynthetic; domains TIGR03651

References: PMID 21948835, doi:10.1128/aem.06348-11